ATF4: innate immunity interactions
Curated in InnateDB. Organism: Homo sapiens.

ATF4 interacts with ASNS (physical association; ASNS dna). chromatin immunoprecipitation assay, hepatocyte, hepatoma cell line, PMID 18840095
ATF4 interacts with BFSP2 (physical association). two hybrid, PMID 25416956
ATF4 interacts with CCDC106 (physical association). two hybrid, PMID 25416956
ATF4 interacts with CEBPG (physical association). two hybrid, PMID 25416956
ATF4 interacts with DDIT3 (physical association). chromatin immunoprecipitation assay, astrocyte, glioma cell line, PMID 20038797
ATF4 interacts with EGR1 (physical association; ATF4 dna). chromatin immunoprecipitation array, monocyte, peripheral blood, PMID 19374776
ATF4 interacts with GCC1 (physical association). two hybrid, PMID 25416956
ATF4 interacts with GOLGA1 (physical association). two hybrid, PMID 25416956
ATF4 interacts with GOLGA8EP (physical association). two hybrid, PMID 25416956
ATF4 interacts with GPS2 (physical association). two hybrid, PMID 25416956
ATF4 interacts with LDOC1 (physical association). two hybrid, PMID 25416956
ATF4 interacts with MAP1LC3B (physical association). chromatin immunoprecipitation assay, epithelial cell, colorectal cancer cell line, PMID 20038797
ATF4 interacts with NDC80 (physical association). two hybrid, PMID 25416956
ATF4 interacts with TRIB3 (physical association). affinity chromatography technology, PMID 12743605; affinity chromatography technology, PMID 18276110; two hybrid, PMID 25416956
ATF4 interacts with TRIB3 (physical association; TRIB3 dna). chromatin immunoprecipitation assay, epithelial cell, breast adenocarcinoma cell line, PMID 18408768
BTRC interacts with ATF4 (physical association). nuclear magnetic resonance, PMID 18052253; affinity chromatography technology, PMID 16219772; affinity chromatography technology, PMID 11238952; anti bait coimmunoprecipitation, PMID 11238952; two hybrid, PMID 25416956
Cebpb physically interacts with ATF4 (physical interaction). x-ray crystallography, PMID 11018027
Complex of 4 interactors (physical association; IL2 dna). electrophoretic mobility supershift assay, T cell, T-lymphocyte cell line, PMID 9417115